MNXR99111: Oleoyl-[acyl-carrier-protein] hydrolase ((9Z)-n-C18:1)

Reaction: (9Z)-octadecenoate + acyl carrier protein = Cis-octadec-9-enoyl-[acyl-carrier protein] ((9Z)-n-C18:1) + H2O
Not balanced or not checked.
Compounds:
- (9Z)-octadecenoate (MNXM1364393; chebi:30823), C18H33O2, charge -1, SMILES CCCCCCCC/C=C\CCCCCCCC(=O)[O-]
- acyl carrier protein (named as in the source reaction)
- Cis-octadec-9-enoyl-[acyl-carrier protein] ((9Z)-n-C18:1) (MNXM146128; biggM:octe9ACP)
- H2O (WATER; mnx:WATER), H2O, charge 0, SMILES [H]O[H]

The same reaction in each source database:
- BiGG FA1819ZACPH (Oleoyl-[acyl-carrier-protein] hydrolase ((9Z)-n-C18:1)): Acyl carrier protein + H+ + Octadecenoate (18:1(9Z)) = H2O H2O + Cis-octadec-9-enoyl-[acyl-carrier protein] ((9Z)-n-C18:1)
